all-trans-retinol(out) = all-trans-retinol(in)
Rhea reaction RHEA:72687

Left side:
- all-trans-retinol (outside): CHEBI:17336; formula C20H30O, charge 0; SMILES CC1=C(/C=C/C(C)=C/C=C/C(C)=C/CO)C(C)(C)CCC1
Right side:
- all-trans-retinol (inside): CHEBI:17336; formula C20H30O, charge 0; SMILES CC1=C(/C=C/C(C)=C/C=C/C(C)=C/CO)C(C)(C)CCC1
Reaction SMILES (left to right): CC1=C(/C=C/C(C)=C/C=C/C(C)=C/CO)C(C)(C)CCC1>>CC1=C(/C=C/C(C)=C/C=C/C(C)=C/CO)C(C)(C)CCC1
Status: approved, transport across a membrane, chemically balanced.
Cross-references: Reactome R-HSA-2404139.3

Literature: PMID:25560245
